YJR015W (SGD:S000003776)
Organism: Saccharomyces cerevisiae S288C
Type: Gene Ontology causal activity model

Annotated activities:
- YJR015W has no recorded biological process [no data found: GO_REF:0000015]
- YJR015W has no recorded molecular function [no data found: GO_REF:0000015]
Other statements:
- YJR015W (located in cytoplasm) [high throughput direct assay: PMID 14562095]
- YJR015W (located in endoplasmic reticulum) [high throughput direct assay: PMID 26928762]